Organism: Mus musculus

Ligands in cell-cell communication lists:
1. Ntn1 (Netrin-1): listed by Baccin 2020, Cain 2020, CellTalkDB, ConnectomeDB2025, LIANA mouse consensus, OmniPath ligrecextra, Skelly 2018; inferred from the human pair; secreted ligand; curators' verdict: correct; PMID 23636509, 29662125, 11048721
2. Entpd1 (Ectonucleoside triphosphate diphosphohydrolase 1): listed by CellChatDB v2, LIANA mouse consensus, OmniPath ligrecextra; CD39 signalling; cell-cell contact; PMID 21677139
3. Ada (Adenosine deaminase): listed by CellTalkDB; PMID 15983379
4. Adcyap1 (Pituitary adenylate cyclase-activating polypeptide): listed by NicheNet v1; predicted
5. Adenosine: listed by MEBOCOST; metabolite receptor; PMID 28598776, 23956030, 23540714, 25087184, 27747290, 22504483, 31570448
6. Adm (Pro-adrenomedullin): listed by NicheNet v1; predicted
7. Adm2 (Protein ADM2): listed by NicheNet v1; predicted
8. Ado (2-aminoethanethiol dioxygenase): listed by LIANA mouse consensus
9. Avp (Vasopressin-neurophysin 2-copeptin): listed by NicheNet v1; predicted
10. Calca (Calcitonin gene-related peptide 1): listed by NicheNet v1; predicted
11. Calcb (Calcitonin gene-related peptide 2): listed by NicheNet v1; predicted
12. Cga (Glycoprotein hormones alpha chain): listed by NicheNet v1; predicted
13. Crh (Corticotropin-releasing hormone): listed by NicheNet v1; predicted
14. Fshb (Follitropin subunit beta): listed by NicheNet v1; predicted
15. Gcg (Pro-glucagon): listed by NicheNet v1; predicted
16. Ghrh (Somatoliberin): listed by NicheNet v1; predicted
17. Gip (Gastric inhibitory polypeptide): listed by NicheNet v1; predicted
18. Iapp (Islet amyloid polypeptide): listed by NicheNet v1; predicted
19. Insl3 (Insulin-like 3): listed by NicheNet v1; predicted
20. Lhb (Lutropin subunit beta): listed by NicheNet v1; predicted
21. Pomc (Pro-opiomelanocortin): listed by NicheNet v1; predicted
22. Pth (Parathyroid hormone): listed by NicheNet v1; predicted
23. Pthlh (Parathyroid hormone-related protein): listed by NicheNet v1; predicted
24. Rln1 (Prorelaxin 1): listed by NicheNet v1; predicted
25. Rln3 (Relaxin-3): listed by NicheNet v1; predicted
26. Sct (Secretin): listed by NicheNet v1; predicted
27. Slc29a1+Nt5e: listed by CellChatDB v2; Adenosine signalling; non-protein signaling; PMID 32514156
28. Slc29a2+Nt5e: listed by CellChatDB v2; Adenosine signalling; non-protein signaling; PMID 32514157
29. Slc29a3+Nt5e: listed by CellChatDB v2; Adenosine signalling; non-protein signaling; PMID 32514158
30. Slc29a4+Nt5e: listed by CellChatDB v2; Adenosine signalling; non-protein signaling; PMID 32514159
31. Tshb (Thyrotropin subunit beta): listed by NicheNet v1; predicted
32. Vip (VIP peptides): listed by NicheNet v1; predicted

Receptor: Adora2b
Protein name: Adenosine receptor A2b